# Targets of ARO80

Organism: Saccharomyces cerevisiae S288C
Source: Saccharomyces Genome Database

Activated targets (2):
- ARO10 (YDR380W), phenylpyruvate decarboxylase ARO10: cellular response to heat
- ARO9 (YHR137W), aromatic-amino-acid:2-oxoglutarate transaminase: cellular response to heat

Regulator gene: YDR421W, Aro80p
